Causal activity model. Organism: Danio rerio.

1. activity of vhl [PMID 32379754]
   is causally upstream of or within negative regulation of hypoxia-inducible factor-1alpha signaling pathway [PMID 32379754]
2. activity of arnt [PMID 32379754]
   is causally upstream of or within positive regulation of hypoxia-inducible factor-1alpha signaling pathway [PMID 32379754]
3. activity of arnt2 [PMID 32379754]
   is causally upstream of or within positive regulation of hypoxia-inducible factor-1alpha signaling pathway [PMID 32379754]
4. activity of vhl [PMID 32379754]
   is causally upstream of or within positive regulation of nuclear receptor-mediated glucocorticoid signaling pathway [PMID 32379754]
5. activity of arnt [PMID 32379754]
   is causally upstream of or within negative regulation of nuclear receptor-mediated glucocorticoid signaling pathway [PMID 32379754]
6. activity of nr3c1 [PMID 32379754]
   is causally upstream of or within positive regulation of hypoxia-inducible factor-1alpha signaling pathway [PMID 32379754]
7. activity of nr3c2 [PMID 32379754]
   is causally upstream of or within positive regulation of nuclear receptor-mediated glucocorticoid signaling pathway [PMID 32379754]

Gene products: arnt, arnt2, nr3c1, nr3c2, vhl

Model: ZDB-PUB-200508-9